MNXR137559: phospholipase-C

Reaction: phosphatidyl-1D-myo-inositol-C160 (MNXM12650) + H2O (WATER) = 1D-myo-inositol 1-phosphate (MNXM1364687) + 1,2-dihexadecanoyl-sn-glycerol (MNXM3132)
Not balanced or not checked.
Compounds:
- phosphatidyl-1D-myo-inositol-C160 (MNXM12650; seedM:cpd16974)
- H2O (WATER; mnx:WATER), H2O, charge 0, SMILES [H]O[H]
- 1D-myo-inositol 1-phosphate (MNXM1364687; chebi:58433), C6H11O9P, charge -2, SMILES O=P([O-])([O-])O[C@@H]1[C@H](O)[C@H](O)[C@@H](O)[C@H](O)[C@H]1O
- 1,2-dihexadecanoyl-sn-glycerol (MNXM3132; chebi:82929), C35H68O5, charge 0, SMILES CCCCCCCCCCCCCCCC(=O)OC[C@H](CO)OC(=O)CCCCCCCCCCCCCCC

The same reaction in each source database:
- ModelSEED rxn13518 (phospholipase-C; PLCD): H2O + phosphatidyl-1D-myo-inositol-C160 = H+ + Inositol 1-phosphate + 1,2-Diacyl-sn-glycerol dihexadecanoyl
